Gene cluster studied by experiment.
Organism: Bacillus subtilis
Genome: Z49992, 186-6736
Loci: licRBCAH
Evidence: enzyme activity assay, Northern Blot
PMID: 8990303

Genes in order:

celR, 187-2112 (+): transcription factor, HTH_11,Mga,DBD-SUPERFAMILY + 0039384,DBD-SUPERFAMILY + 0039384
celA, 2240-2548 (+): transporter, TC 4.A.3.2.2
celB, 2564-3922 (+): transporter, TC 4.A.3.2.2
celC, 3941-4273 (+): transporter, TC 4.A.3.2.2
celD, 4270-5598 (+): CAZyme, GH4
ywaA, 5632-6723 (-): Unknown, highly similar to yeast TWT1 protein and to Mouse ECA39 protein, similar to amino acid aminotransferases

The entry described above is beta-glucan degradation locus of Bacillus subtilis (PUL0019).